# Fabp9, fatty acid binding protein 9, testis (Mus musculus)

Lipid-related gene in the LIPID MAPS Proteome Database (LMP006594). Gene ID 21884. UniProt O08716.

Synonyms: 1700007P10Rik; Perf; Perf15; Tlbp
Alternate names: fatty acid-binding protein 9; T-FABP; PERF 15; 15 kDa perforatorial protein; testis lipid binding protein; testis lipid-binding protein; testis-type fatty acid-binding protein
Map Location: 3 3 A2
Similarity: Belongs to the calycin superfamily. Fatty-acid binding protein (FABP) family. {ECO:0000305}.
Subcellular Location: Cytoplasm {ECO:0000305}.
Tissue Specificity: Testis.
GO function: lipid binding (IEA); transporter activity (IEA)
GO process: acrosome assembly (IEA)
GO component: acrosomal vesicle (IEA)
Domains: Calycin; Calycin-like; Cytosolic fatty-acid binding; Lipocalin/cytosolic fatty-acid binding domain